SCHWAGER_VFB-CSN4/WT_DN
Arabidopsis thaliana, PlantGSEA

Repressed in the vfb mutants and in the csn4 mutant seedlings compared to the wild type (Table  S4 PubmedID:17435085)

Collection: Literature

Genes (118):
AT3G15630 HAT2 AT1G80280 SAUR63 XTH8 AT4G30410 LUP1 DFL1 GATL7 PAR1 AT1G79660 AT1G52190 bZIP52 AT5G57760 BHLH32 IAA5 TUA3 AT4G09890 AT4G34760 COR15B GRH1 ENODL9 DMP2 FLA9 AT5G48900
PIN7 UDG4 RABA1f XTH4 AT5G66080 AT3G49220 GAI AT3G04210 CML30 SCPL13 ADS1 FAH1 HFR1 AT2G15320 AT5G02760 AT5G49170 AT4G01330 PKS2 OPT4 AT1G19530 AT2G35880 SHY2 IAA1 SAUR27 SAUR23
CKX6 AT5G62280 IAA2 sks17 IAA19 SBH2 BAS1 ACL5 GALS1 AT5G02540 MAKR6 iqd9 AT1G29500 AT5G44260 BNQ2 AGP26 AT3G59350 PIN4 DYL1 LAX2 AT3G60260 AT2G17880 AT2G19460 AT3G23690 CPK30
AT1G68810 AT4G30650 AT3G12710 FAR1 LAC11 AT5G47800 AT3G13980 TED6 WAT1 AT4G25260 AT4G35320 SEOa XCP1 AT2G28080 AT1G36940 ENODL8 BZIP61 AT4G34770 PIP1C SMT3 IAA29 GRF11 BXL2 LNG1 AT4G21870
AT1G29430 AT1G07050 RGF6 WRI4 PIN3 AT1G05250 AT1G12080 AT2G46780 AT5G37990 OBP4 AKINBETA1 SRS6 AT2G14900 AT3G10120 AT2G32450 AT1G64360 AT3G62110 AT2G42040
